Receptor: SCN4A
Organism: Homo sapiens
Protein name: Sodium channel protein type 4 subunit alpha

Ligands in cell-cell communication lists:
1. CALM1 (Calmodulin-1): listed by CellTalkDB, LIANA consensus, LRdb, OmniPath ligrecextra, iTALK; PMID 30944319
2. CALM3 (Calmodulin-3): listed by CellTalkDB, LIANA consensus, LRdb, OmniPath ligrecextra, iTALK; PMID 31072926
3. CALM2 (Calmodulin-2): listed by CellTalkDB, LRdb, OmniPath ligrecextra, iTALK; PMID 18270170
4. FGF11 (Fibroblast growth factor 11): listed by NicheNet v2
5. FGF12 (Fibroblast growth factor 12): listed by NicheNet v2
6. FGF13 (Fibroblast growth factor 13): listed by NicheNet v2
7. FGF14 (Fibroblast growth factor 14): listed by NicheNet v2
8. Phenytoin: listed by MetaLinksDB; metabolite inhibition; score 856
9. Propofol: listed by MetaLinksDB; metabolite inhibition; score 800
10. Valproic acid: listed by MetaLinksDB; metabolite inhibition; score 800